A drug group

Class:
* Other
* DG01961  Prostaglandin derivative
* DG01960  Prostaglandin F derivative
* DG02573  Prostanoid derivative
* DG01961  Prostaglandin derivative
* DG01960  Prostaglandin F derivative

Name of this drug group: Carboprost
KEGG drug group DG00449

Members:
* D02343  Carboprost (USAN/INN)
* D00682  Carboprost tromethamine (USP)  <US>
* D03399  Carboprost methyl (USAN)

Comment:
* ATC code: G02AD04
